Class: enzyme

Ligands:
- AZ13824374 (inhibitor, inhibition; pKd 8.9; human; PMID 35133824)
- AZ13824374 (inhibitor, inhibition; pIC50 8.2; human; PMID 35133824)
- BAY-850 (inhibitor, binding; pKd 6.9; human; PMID 29043777)
- GSK8814 (inhibitor, inhibition, selective; pKd 8.1; human; PMID 27530368)
- GSK8814 (inhibitor, inhibition, selective; pIC50 7.3; human; PMID 27530368)
- GSK8814 (inhibitor, inhibition, selective; pKi 8.9; human; PMID 27530368)
- compound 23 [PMID: 31398032] (inhibitor, inhibition; pIC50 6.5; human; PMID 31398032)
- compound 33 [PMID: 26230603] (inhibitor, inhibition; pIC50 5.3; human; PMID 26230603)
- compound 57 [PMID: 26155854] (inhibitor, inhibition; pIC50 5.9; human; PMID 26155854)
- compound 60 [PMID: 26155854] (inhibitor, inhibition; pIC50 5.9; human; PMID 26155854)

Target: ATPase family AAA domain containing 2
Family: ATPases
Genes: human ATAD2; mouse Atad2; rat Atad2